Caption: Relationship between radiation and heart disease in atomic bomb survivors (solid lines) and potential biological mechanisms explaining the relationships (dashed lines). Also shown is the relationship that we hoped to demonstrate in this study (dash/dotted lines).
Paper: Radiation Dose Associated with Renal Failure Mortality: A Potential Pathway to Partially Explain Increased Cardiovascular Disease Mortality Observed after Whole-Body Irradiation. Michael Jacob Adams, et al. Radiat Res. ;177(2):220-228. PMC3413171, F1
Pathway figure: Relationship between radiation and heart disease in atomic bomb survivors (solid lines) and potential biological mechanisms explaining the relationships (dashed lines)
